Reaction class: C1b-C1x:O2b+*-*+C1y:C2b-C1y; C2b-C1y:*-C1x:C1b+C2c-C1x+C1z; C2b-C1y:*-C1z:C1b+C2c-C1x+C1y; C2b-C1z:*+*-C1z+O1a:C1b+C2c-C1x+C1z; C2c-C1y:*-*:C1a+C1b+C2b-C1a+C1x+C1y; C2c-C1z:*-C1y:C1a+C1b+C2b-C1a+C1x+C1z; C2c-C1z:*-C1z:C1a+C1a+C2b-C1a+C1a+C1y
KEGG reaction class RC02591 (atom-type changes at the reaction centre, the different atoms and the matched atoms)

Substrate-product pairs
* trans,trans-Farnesyl diphosphate / Patchoulol

Reactions
* trans,trans-Farnesyl diphosphate + H2O <=> Patchoulol + Diphosphate (R09629)
